SynGO synapse annotation of Rplp0
Organism: Rattus norvegicus
Type: Gene Ontology causal activity model
Rationale: This study decribes components of the PSD fraction separated by either 2D gel electrophoresis and identified by MS/MS (table 1) or by ICAT LC-MS/MS (table 3). For proteins coming from datasets derived from PSD (detergent-resistant synaptic junctions) preparations without defined selection / enrichment of the pre- or postsynaptic compartment we cannot assign these proteins to excitatory and/or inhibitory nor to the presynapse or / and postsynapse without further information. 12/6/2017 Pim - The NCBInr protein sequence with id 20864488 was traced back to current rat Uniprot protein sequence wiith accession 'P19945'. A single significant rat hit was returned with score: E-value: 0.0 Score: 1594 Ident.: 100.0% Positives : 100.0% Query Length: 317 Match Length: 317. Experimental description: "In brief, in the original method, forebrains of 30 days old untreated rats were homogenized in homogenization buffer ..". P. 988

Annotated activities:
1. activity of Rplp0 [cell fractionation, mass spectrometry: PMID 14532281]
   occurs in: synapse (part of forebrain) [PMID 14532281]

Gene products: Rplp0